dimethylsulfoniopropanoate biosynthesis II (Spartina) (MetaCyc pathway; reactions matched in BKMS-react)

- methionine S-methyltransferase (EC 2.1.1.12) [Arabidopsis thaliana MMT1]: S-adenosyl-L-methionine + L-methionine + H+ = S-adenosyl-L-homocysteine + S-methyl-L-methionine
   note: natural substrates
   ids: KEGG R00649; MetaCyc METHIONINE-S-METHYLTRANSFERASE-RXN; SABIO-RK 1034; BRENDA BR43875
- methionine decarboxylase (EC 4.1.1.57);  (EC 4.1.1.M23): S-Methyl-L-Met = 3-Dimethylthiopropanamine + CO2
   note: natural substrates
   ids: MetaCyc RXN-9756; BRENDA BS1498
-  (EC 1.4.3.M4): (3-aminopropyl)dimethylsulfanium + dioxygen + H2O = dimethyl(3-oxopropyl)sulfanium + ammonium + hydrogen peroxide
   note: This is a hypothetical reaction, the exact details of which have not been verified biochemically |CITS: [10889264]|.; natural substrates
   ids: MetaCyc RXN-9757
- betaine-aldehyde dehydrogenase (EC 1.2.1.8) [Homo sapiens ALDH7A1; Mus musculus Aldh7a1; Escherichia coli K-12 betA, betB; Arabidopsis thaliana ALDH10A8, ALDH10A9; Bacillus subtilis subsp. subtilis str. 168 gbsA]: dimethyl(3-oxopropyl)sulfanium + H2O + NAD+ = dimethylsulfoniopropanoate + NADH + H+
   note: |FRAME: EC-1.2.1.8| (BADH) from sugar beet (|FRAME: TAX-161934|) expressed in tobacco (|FRAME: TAX-4097|) demonstrated not only BADH activity, but also three other aldehyde dehydrogenase activities, acting on 3-|FRAME: CPD-10472|, |FRAME: CPD-6082|, and |FRAME: 4-AMINO-BUTYRALDEHYDE| |CITS: [12223684]|. This suggested that BADH is a broad substrate range enzyme with multiple parallel activities.  In another work it was shown that |FRAME: CPD-10472| is a better substrate for BADH from amaranth (|FRAME: TAX-28502|) than |FRAME: BETAINE_ALDEHYDE| |CITS: [8990271]|.; natural substrates
   ids: MetaCyc RXN-9758
Gene names in square brackets are Swiss-Prot proteins with that EC number.